L-histidine degradation into L-glutamate in Streptococcus gordonii (strain Challis / ATCC 35105 / BCRC 15272 / CH1 / DL1 / V288)

Class: Amino-acid degradation

Sub-pathway: N-formimidoyl-L-glutamate from L-histidine
Step 1 of 3: Histidine ammonia-lyase, gene hutH (SGO_1811), UniProt A8AZ70, EC 4.3.1.3
  L-histidine = trans-urocanate + NH4(+) [RHEA:21232]
  Location: Cytoplasm
  Evidence for the pathway: by sequence model
Step 3 of 3: Imidazolonepropionase, gene hutI (SGO_1804), UniProt A8AZ63, EC 3.5.2.7
  4-imidazolone-5-propanoate + H2O = N-formimidoyl-L-glutamate [RHEA:23660]
  Cofactors: Zn(2+), Fe(3+)
  Location: Cytoplasm
  Function: Catalyzes the hydrolytic cleavage of the carbon-nitrogen bond in imidazolone-5-propanoate to yield N-formimidoyl-L-glutamate. It is the third step in the universal histidine degradation pathway.
  Evidence for the pathway: by sequence model

Sub-pathway: L-glutamate from N-formimidoyl-L-glutamate (hydrolase route)
Step 1 of 1: Formimidoylglutamase, gene hutG (SGO_1813), UniProt A8AZ72, EC 3.5.3.8
  N-formimidoyl-L-glutamate + H2O = formamide + L-glutamate [RHEA:22492]
  Cofactors: Mn(2+)
  Function: Catalyzes the conversion of N-formimidoyl-L-glutamate to L-glutamate and formamide.
  Evidence for the pathway: by sequence model
